Causal activity model. Organism: Saccharomyces cerevisiae S288C.

1. isocitrate dehydrogenase (NADP+) activity, enabled by IDP1 [automatically integrated combinatorial: GO_REF:0000123]
   D-threo-isocitrate(3-) + NADP(3-) => carbon dioxide + 2-oxoglutarate(2-) + NADPH(4-) [GO_REF:0000123]
   occurs in: cytosol [GO_REF:0000123]
   part of: L-glutamate biosynthetic process [GO_REF:0000123]
   provides input for step 7 (GLT1 glutamate synthase (NADH) activity) [automatically integrated combinatorial: GO_REF:0000123]; step 5 (GDH1 L-glutamate dehydrogenase (NADP+) activity) [automatically integrated combinatorial: GO_REF:0000123]; step 4 (GDH3 L-glutamate dehydrogenase (NADP+) activity) [automatically integrated combinatorial: GO_REF:0000123]
2. isocitrate dehydrogenase (NADP+) activity, enabled by IDP2 [automatically integrated combinatorial: GO_REF:0000123]
   D-threo-isocitrate(3-) + NADP(3-) => 2-oxoglutarate(2-) + carbon dioxide + NADPH(4-) [GO_REF:0000123]
   occurs in: cytosol [GO_REF:0000123]
   part of: L-glutamate biosynthetic process [GO_REF:0000123]
   provides input for step 7 (GLT1 glutamate synthase (NADH) activity) [automatically integrated combinatorial: GO_REF:0000123]; step 5 (GDH1 L-glutamate dehydrogenase (NADP+) activity) [automatically integrated combinatorial: GO_REF:0000123]; step 4 (GDH3 L-glutamate dehydrogenase (NADP+) activity) [automatically integrated combinatorial: GO_REF:0000123]
3. isocitrate dehydrogenase (NADP+) activity, enabled by IDP3 [automatically integrated combinatorial: GO_REF:0000123]
   D-threo-isocitrate(3-) + NADP(3-) => 2-oxoglutarate(2-) + carbon dioxide + NADPH(4-) [GO_REF:0000123]
   occurs in: cytosol [GO_REF:0000123]
   part of: L-glutamate biosynthetic process [GO_REF:0000123]
   provides input for step 7 (GLT1 glutamate synthase (NADH) activity) [automatically integrated combinatorial: GO_REF:0000123]; step 5 (GDH1 L-glutamate dehydrogenase (NADP+) activity) [automatically integrated combinatorial: GO_REF:0000123]; step 4 (GDH3 L-glutamate dehydrogenase (NADP+) activity) [automatically integrated combinatorial: GO_REF:0000123]
4. L-glutamate dehydrogenase (NADP+) activity, enabled by GDH3 [automatically integrated combinatorial: GO_REF:0000123]
   ammonium + hydron + 2-oxoglutarate(2-) + NADPH(4-) => water + NADP(3-) + L-glutamate(1-) [GO_REF:0000123]
   occurs in: cytosol [GO_REF:0000123]
   part of: L-glutamate biosynthetic process [GO_REF:0000123]
5. L-glutamate dehydrogenase (NADP+) activity, enabled by GDH1 [automatically integrated combinatorial: GO_REF:0000123]
   hydron + 2-oxoglutarate(2-) + ammonium + NADPH(4-) => water + L-glutamate(1-) + NADP(3-) [GO_REF:0000123]
   occurs in: cytosol [GO_REF:0000123]
   part of: L-glutamate biosynthetic process [GO_REF:0000123]
6. glutamine synthetase activity, enabled by GLN1 [automatically integrated combinatorial: GO_REF:0000123]
   ammonium + L-glutamate(1-) + ATP(4-) => hydron + hydrogenphosphate + ADP(3-) + L-glutamine zwitterion [GO_REF:0000123]
   occurs in: cytosol [GO_REF:0000123]
   part of: L-glutamate biosynthetic process [GO_REF:0000123]
   provides input for step 7 (GLT1 glutamate synthase (NADH) activity) [automatically integrated combinatorial: GO_REF:0000123]
7. glutamate synthase (NADH) activity, enabled by GLT1 [automatically integrated combinatorial: GO_REF:0000123]
   hydron + 2-oxoglutarate(2-) + NADH(2-) + L-glutamine zwitterion => L-glutamate(1-) + NAD(1-) [GO_REF:0000123]
   occurs in: cytosol [GO_REF:0000123]
   part of: L-glutamate biosynthetic process [GO_REF:0000123]

Gene products: GDH1, GDH3, GLN1, GLT1, IDP1, IDP2, IDP3

Model: superpathway of glutamate biosynthesis